DVU3305 regulon
Desulfohalobium retbaense DSM 5692, RegPrecise 3

Regulator family: Fis
Regulator locus tag: Dret_0701
Regulog: DVU3305 - Desulfovibrionales
Regulator type: Transcription factor
Size: 1 genes in 1 operons
Method: comparative genomics reconstruction; positions are relative to the first gene's start codon

Regulated operons:
- Dret_0700. Sites: TGTTGCAAAAAACAACG at -591 (score 5.1); CGTTGCAAAAAACAACA at -574 (score 5.1). Genes: Dret_0700: Ion transport 2 domain protein.
